ANXA5: innate immunity interactions
Curated in InnateDB. Organism: Homo sapiens.

- ANXA5 interacts with CFTR (physical association). coimmunoprecipitation, epithelial cell of lung, lung adenocarcinoma cell line, PMID 18773956
- Complex of 3 interactors (physical association). anti bait coimmunoprecipitation, platelet, PMID 10704651
- IFNGR2 interacts with ANXA5 (physical association). two hybrid, PMID 16670301; pull down, monocyte, peripheral blood, PMID 16670301; anti bait coimmunoprecipitation, monocyte, peripheral blood, PMID 16670301
- ISG15 physically interacts with ANXA5 (physical interaction). coimmunoprecipitation, epithelial cell, cervical cancer cell line, PMID 16009940